MNXR116221: N-acetyl-beta-D-glucosamine 2-epimerase

Reaction: N-acetyl-beta-D-glucosamine = N-acetyl-beta-D-mannosamine
Mass and charge balanced.
EC numbers: 5.-.-.-; 5.1.3.8 (N-acylglucosamine 2-epimerase)

The same reaction in each source database:
- MetaCyc R381-RXN (N-acetyl-beta-D-glucosamine 2-epimerase): N-acetyl-beta-D-mannosamine <=> N-acetyl-beta-D-glucosamine
- ModelSEED rxn20718 (R381-RXN.c; N-acetyl-beta-D-glucosamine 2-epimerase): N-acetyl-beta-D-mannosamine = N-Acetyl-beta-D-glucosamine
